Organism: Homo sapiens
Location: Cell membrane; Multi-pass membrane protein
General function: Involved in G-protein coupled receptor protein signaling pathway
Specific function: Receptor for alpha-ketoglutarate. Seems to act exclusively through a G(q)-mediated pathway
Domains: 7tm_1 (PF00001)

Associated metabolites
2-Ketobutyric acid

Gene Ontology
Component: cell part; membrane part; intrinsic to membrane; integral to membrane
Function: transmembrane receptor activity; g-protein coupled receptor activity; nucleotide receptor activity, g-protein coupled; purinergic nucleotide receptor activity, g-protein coupled; receptor activity; molecular transducer activity; signal transducer activity
Process: g-protein coupled receptor protein signaling pathway; signaling; signaling pathway; cell surface receptor linked signaling pathway

References
PMID 15489334, PMID 15057823, PMID 12044878, PMID 11574155, PMID 12098360

Protein: 2-oxoglutarate receptor 1 (gene OXGR1, UniProt Q96P68, HMDBP09101, locus 13q32.1); also called Alpha-ketoglutarate receptor 1, G-protein coupled receptor 80, G-protein coupled receptor 99, P2Y purinoceptor 15, P2Y-like GPCR, P2Y-like nucleotide receptor, P2Y15